Methylglyoxal Metabolism in Escherichia coli O103:H2 str. 12009
Subsystem of iECO103_1326, a genome-scale metabolic model of Escherichia coli O103:H2 str. 12009. It holds 9 reactions and 8 genes.

reaction | equation | compartment | EC | gene rule | PMID
Aminoacetone:oxygen oxidoreductase(deaminating)(flavin-containing) | Aminoacetone + H2O + O2 → Hydrogen peroxide + Methylglyoxal + Ammonium | cytosol | 1.4.3.4, 1.4.3.21, 1.4.3.6 | - | -
Aldose reductase (methylglyoxal) | H+ + Methylglyoxal + NADPH → Acetol cytosol + NADP+ | cytosol | 1.1.1.- | dkgA [ECO103_3694] or dkgB [ECO103_0201] or yeaE [ECO103_1967] or yghZ [ECO103_3685] | -
Glyoxalase III | H2O + Methylglyoxal → H+ + D-Lactate | cytosol | 4.2.1.130 | - | -
D-Lactaldehyde:NAD+ 1-oxidoreductase | H+ + Methylglyoxal + NADH → D-Lactaldehyde + NAD+ | cytosol | 1.1.1.79, 1.1.1.78 | gldA [ECO103_4702] | -
Lacaldehyde reductase (R-propane-1,2-diol forming) | H+ + D-Lactaldehyde + NADH ⇌ (R)-Propane-1,2-diol + NAD+ | cytosol | 1.1.1.77 | - | -
L-Lactaldehyde:NADP+ 1-oxidoreductase | H+ + Methylglyoxal + NADPH → L-Lactaldehyde + NADP+ | cytosol | 1.1.1.283, 1.2.1.49 | - | -
Lactoylglutathione lyase | Reduced glutathione + Methylglyoxal → (R)-S-Lactoylglutathione | cytosol | 4.4.1.5 | gloA [ECO103_1792] | -
Hydroxyacylglutathione hydrolase | H2O + (R)-S-Lactoylglutathione → Reduced glutathione + H+ + D-Lactate | cytosol | 3.1.2.6 | gloB [ECO103_0206] | -
Methylglyoxal synthase | Dihydroxyacetone phosphate → Methylglyoxal + Phosphate | cytosol | 4.2.3.3 | mgsA [ECO103_1009] | -